MNXR130659: carboxypeptidase A

Reaction: Carbobenzoxy-Gly + L-tryptophan = Carbobenzoxy-Gly-Trp + H2O
Not balanced or not checked.
Compounds:
- Carbobenzoxy-Gly (MNXM163769; sabiorkM:26763)
- L-tryptophan (MNXM741553; chebi:57912), C11H12N2O2, charge 0, SMILES [NH3+][C@@H](CC1=CNC2=C1C=CC=C2)C(=O)[O-]
- Carbobenzoxy-Gly-Trp (MNXM167384; sabiorkM:26766)
- H2O (WATER; mnx:WATER), H2O, charge 0, SMILES [H]O[H]
EC numbers: 3.4.17.1 (carboxypeptidase A); 3.4.17.15 (carboxypeptidase A2)

The same reaction in each source database:
- SABIO-RK 11626: H2O + Carbobenzoxy-Gly-Trp = Tryptophan + Carbobenzoxy-Gly
